Organism: Homo sapiens
Source: DisGeNet, disease

Members (36):
- ACTL9, CARD11, CCDC80, CCL11, CCL17, CCL22, CCL24, CCL5, CCR3, CCR5, CXCL10, CXCR3, EMSY, FLG, GLB1, IFNG, IFNL3, IL10, IL13, IL1B, IL31, IL33, IL4, IL5, IL6, MAPK8, OVOL1, PPARA, S100A8, SELE, SLC11A1, STAT6, TSLP, VNN1, VNN2, ZNF365

Category: Eczema, Infantile